Fenoprofen
Rattus norvegicus, Comparative Toxicogenomics Database, MeSH D005279

Interactions in context:
- ACSL1 protein results in increased metabolism of Fenoprofen (PMID 10725307)
- ACSL6 protein results in increased metabolism of Fenoprofen (PMID 10725307)
- Fenoprofen inhibits the reaction [rolafagrel results in decreased expression of TGFB1 mRNA] (PMID 8877289)
